A lipid-related gene of Macaca mulatta (LIPID MAPS Proteome Database).

Similarity: Contains patatin domain.
GO process: lipid metabolic process (IEA)
Domains: Acyl transferase/acyl hydrolase/lysophospholipase; Patatin/Phospholipase A2-related

Name of this entry: PNPLA5, patatin-like phospholipase domain containing 5 (Macaca mulatta).